A KEGG ortholog group

Functional classification
- KEGG Orthology (KO) > Brite Hierarchies > Protein families: metabolism > Protein kinases
- KEGG Orthology (KO) > Brite Hierarchies > Protein families: signaling and cellular processes > Transporters
- Enzymes > 2. Transferases > 2.7  Transferring phosphorus-containing groups > 2.7.10  Protein-tyrosine kinases > 2.7.10.3  bacterial tyrosine kinase
- Protein kinases > Non-receptor tyrosine kinases > Bacterial
- Transporters > Other transporters > Accessory factors involved in transport

The ortholog described above: tyrosine-protein kinase
KEGG ortholog K25588
EC: 2.7.10.3

Cross-references
- COG: COG0489 COG3944
- GO: 0004713
- TC: 8.A.3
